Reaction catalysed:
- N(omega),N(omega)-dimethyl-L-arginine + H2O = dimethylamine + L-citrulline
Rhea reactions: N(omega),N(omega)-dimethyl-L-arginine + H2O = dimethylamine + L-citrulline (RHEA:17305); N(omega)-methyl-L-arginine + H2O = L-citrulline + methylamine (RHEA:25173)

Swiss-Prot proteins (7 in 7 organisms):
- Bos taurus (Bovine): DDAH1 (P56965)
- Homo sapiens (Human): DDAH1 (O94760)
- Mus musculus (Mouse): Ddah1 (Q9CWS0)
- Mycobacterium tuberculosis (strain ATCC 25618 / H37Rv): Rv2323c (P71889)
- Pseudomonas aeruginosa (strain ATCC 15692 / DSM 22644 / CIP 104116 / JCM 14847 / LMG 12228 / 1C / PRS 101 / PAO1): PA1195 (Q9I4E3)
- Rattus norvegicus (Rat): Ddah1 (O08557)
- Streptomyces coelicolor (strain ATCC BAA-471 / A3(2) / M145): ddaH (Q9X7M4)

This is EC 3.5.3.18, dimethylargininase.
Other names: dimethylarginine dimethylaminohydrolase; N(G),N(G)-dimethylarginine dimethylaminohydrolase
Class: Hydrolases (EC 3.-.-.-) > Acting on carbon-nitrogen bonds, other than peptide bonds (EC 3.5.-.-) > In linear amidines (EC 3.5.3.-)
Comments:
- Also acts on N(omega)-methyl-L-arginine.
